FBXW8
Type: protein
Organism: Homo sapiens
Identifier: Q8N3Y1
Protein name: F-box/WD repeat-containing protein 8

Curated causal relations that act on it:
mTORC2 (complex: MTOR, EEF1A1, PRR5, RICTOR, DEPTOR, MLST8) stabilizes FBXW8 by phosphorylation at Ser85 (DVASRSRsPLAREGA).
  Evidence (PMID 23142081; Mus musculus, MEF cell): MTORC2 stabilizes Fbw8 by phosphorylation at Ser86